YPK3 (SGD:S000000232)
Organism: Saccharomyces cerevisiae S288C
Type: Gene Ontology causal activity model

Annotated activities:
- YPK3 acts in protein autophosphorylation [PMID 26582391]
- YPK3 acts in peptidyl-serine phosphorylation (input RPS6A; input RPS6B) [PMID 26582391]
- YPK3 has protein serine/threonine kinase activity; input RPS6A; input RPS6B [PMID 26582391]
Other statements:
- YPK3 (located in cytoplasm) [PMID 14562095]